lipQ (Esterase LipQ, I6Y9F7), Mycobacterium tuberculosis H37Rv

Lipid metabolism enzyme curated in SwissLipids (SLP:000001357). Curated reactions: 1.

- hexadecanoate ester + H2O => hexadecanoate + H+ + aliphatic alcohol [RHEA:47393]